# Straboviridae homing endonuclease
KEGG ortholog K27668
